EC 1.5.1.32: vomilenine reductase

Reaction catalysed:
- (2R)-1,2-dihydrovomilenine + NADP(+) = vomilenine + NADPH + H(+)
Comments:
- The enzyme, characterized from the plant Rauvolfia serpentina, participates in the ajmaline biosynthesis pathway.
Class: Oxidoreductases (EC 1.-.-.-) > Acting on the CH-NH group of donors (EC 1.5.-.-) > With NAD(+) or NADP(+) as acceptor (EC 1.5.1.-)
Rhea reactions: (2R)-1,2-dihydrovomilenine + NADP(+) = vomilenine + NADPH + H(+) (RHEA:16409)
Cofactors recorded on its proteins: Zn(2+) (1)
Pathways recorded on its proteins:
- Alkaloid biosynthesis; ajmaline biosynthesis (1)

Swiss-Prot proteins (1 in 1 organisms):
- Rauvolfia serpentina (Serpentine wood) (Ophioxylon serpentinum): VR (P0DXJ3)
